Organism: Homo sapiens

Ligands in cell-cell communication lists:
Notch homolog 1 (NOTCH1): listed by Kirouac 2010
Notch homolog 2 (NOTCH2): listed by Kirouac 2010
Notch homolog 3 (NOTCH3): listed by Kirouac 2010
Notch homolog 4 (NOTCH4): listed by Kirouac 2010

Receptor: JAG 1/2